EC 4.2.3.100: bicyclogermacrene synthase (BRENDA)
Reaction: (2E,6E)-farnesyl diphosphate = bicyclogermacrene + diphosphate
Class: Lyases > Carbon-oxygen lyases > Acting on phosphates
Synonyms: TPS4

Protein:
- Origanum vulgare [Crocoll 2010]
- A0A1L5JYS1 (var. sarcodactylis); Citrus medica [Xu 2017]

Natural substrates and products:
- (2E,6E)-farnesyl diphosphate -> bicyclogermacrene + diphosphate; Citrus medica [Xu 2017]

Substrates and products:
- geraniol is the main product from geranyl diphosphate in the presence of either Mn2+ or Mg2+, minor products are myrcene, limonene, gamma-terpinene, cis-ocimene, trans-beta-ocimene, terpinolene, linalool, and alpha-terpineol; Origanum vulgare [Crocoll 2010]
- (2E,6E)-farnesyl diphosphate -> bicyclogermacrene + diphosphate (product: bicyclogermacrene is the major product in the presence of Mn2+, minor products are (E)-beta-caryophyllene, alpha-humulene, alloaromadendrene, and an unknown sesquiterpene); Origanum vulgare [Crocoll 2010]

Metals and ions:
- Mg2+ (in the presence of Mg2+, the enzyme produces bicyclogermacrene and alloaromadendrene as main products); Origanum vulgare [Crocoll 2010]
- Mn2+ (in the presence of Mn2+, the enzyme produces mainly bicyclogermacrene); Origanum vulgare [Crocoll 2010]

Function:
- sesquiterpene synthase CmTPS1, EC 4.2.3.150, is associated with bicyclogermacrene formation in Citrus medica fruits, leaves, and flowers, The enzyme level correlates with the concentration of bicyclogermacrene in the tissues; Citrus medica [Xu 2017]

Expression:
- up-regulated (significant increase in bicyclogermacrene is observed in mature leaves after treatment with melatonin for 48 h, accompanying with significant accumulation of transcript levels of CmTPS1); Citrus medica [Xu 2017]

Localisation:
- cytosol; Citrus medica [Xu 2017]

Source tissue:
- flower (during flower development, considerable higher levels are observed for bicyclogermacrene in bloom stage, accompanying higher expression of CmTPS1); Citrus medica [Xu 2017]
- fruit (the content of fruit bicyclogermacrene increases from 85 DAB to 212 DAB. A similar trend is also observed for transcript levels of CmTPS1 during fruit ripening); Citrus medica [Xu 2017]
- leaf; Origanum vulgare [Crocoll 2010]
- leaf (for leaves, transcripts of CmTPS1 are detected at significantly low levels in young leaves, followed by an increase to mature stage leaves. Significant high concentration of bicyclogermacrene is detected in mature leaves when compared to young leaves); Citrus medica [Xu 2017]
- trichome (peltate glandular trichome); Origanum vulgare [Crocoll 2010]

Cloning:
- CmTPS1, DNA and amino acid sequence determination and analysis, sequence comparisons and phylogenetic analysis, transient recombinant expression in transgenic Citrus seedlings or of GFP-tagged enzyme in Nicotiana benthamiana leaf cytosol via Agrobacterium tumefaciens strain GV3101 transfection method; Citrus medica [Xu 2017]
- expressed in Escherichia coli BL21(DE3) cells; Origanum vulgare [Crocoll 2010]

Names used:
- CmTPS1; Citrus medica [Xu 2017]
- sesquiterpene synthase 1 (UniProt); Citrus medica [Xu 2017]
- TPS4; Origanum vulgare [Crocoll 2010]

References:
[Crocoll 2010] Crocoll, C.; Asbach, J.; Novak, J.; Gershenzon, J.; Degenhardt, J. Terpene synthases of oregano (Origanum vulgare L.) and their roles in the pathway and regulation of terpene biosynthesis (2010), Plant Mol. Biol., 73, 587-603.
[Xu 2017] Xu, Y.; Wu, B.; Cao, X.; Zhang, B.; Chen, K. Citrus CmTPS1 is associated with formation of sesquiterpene bicyclogermacrene (2017), Sci. Hortic., 226, 133-140 .